SynGO synapse annotation of Eif2b2
Organism: Rattus norvegicus
Type: Gene Ontology causal activity model
Rationale: Fig. 3 show the ultrastructural distribution of elements of the protein synthetic machinery. Immunoreactivity is associated with distinct postsynaptic cisternae (Fig. 3 C1,C2).. Experimental description: "Adult Sprague Dawley female rats (150-170 gm; Janvier, France) were deeply anesthetized with sodium pentobarbital...", p.169
Gene products: Eif2b2

Annotated activities:
1. activity of Eif2b2 [PMID 9870948]
   occurs in: endoplasmic reticulum (part of postsynapse (part of glycinergic synapse (part of spinal cord))) [PMID 9870948]
2. activity of Eif2b2 [PMID 9870948]
   occurs in: endoplasmic reticulum (part of postsynapse) [PMID 9870948]